PAC3-PAC4 complex

Organism: Homo sapiens

Subunits
Proteasome assembly chaperone 3 (PSMG3, UniProt Q9BT73). Chaperone protein which promotes assembly of the 20S proteasome. May cooperate with PSMG1-PSMG2 heterodimers to orchestrate the correct assembly of proteasomes.
Proteasome assembly chaperone 4 (PSMG4, UniProt Q5JS54). Chaperone protein which promotes assembly of the 20S proteasome.